Ly6c2 (MGI:MGI:3712069)
Organism: Mus musculus
Type: Gene Ontology causal activity model

Other statements:
- Ly6c2 (located in cell surface) [direct assay: PMID 23100531]